EC 7.1.1.2: NADH:ubiquinone reductase (H+-translocating) (BRENDA) (part 11 of 12)

Protein in Agrobacterium tumefaciens: studied in [Bernard 2006]
Substrates and products in Agrobacterium tumefaciens: 2 ferricyanide + NADH -> 2 ferrocyanide + NAD+ + H+ [Bernard 2006]; decyl-ubiquinone + NADH -> decyl-ubiquinol + NAD+ [Bernard 2006]; NADH + plastoquinone -> NAD+ + plastoquinol [Bernard 2006]; NADH + ubiquinone -> NAD+ + ubiquinol [Bernard 2006]; NADPH + H+ + ubiquinone -> NADP+ + ubiquinol (the enzyme has a lower affinity to NADPH than to NADH) [Bernard 2006]
Cofactors in Agrobacterium tumefaciens: FAD [Bernard 2006]; NADH [Bernard 2006]; NADPH (much higher affinity for NADH than for NADPH) [Bernard 2006]
Inhibitors (-) in Agrobacterium tumefaciens: diphenylene iodonium (75% inhibition, IC50: 0.013 mM) [Bernard 2006]
IC50 in Agrobacterium tumefaciens: 0.013 mM for diphenylene iodonium (75% inhibition, IC50: 0.013 mM) [Bernard 2006]
KM in Agrobacterium tumefaciens: 0.005 mM for NADH (in the presence of 1 mM ferricyanide) [Bernard 2006]
Subunits in Agrobacterium tumefaciens: monomer (1 * 46000, SDS-PAGE) [Bernard 2006]
Molecular weight in Agrobacterium tumefaciens: 46000 Da (1 * 46000, SDS-PAGE) [Bernard 2006]
Cloning in Agrobacterium tumefaciens: expressed in Escherichia coli [Bernard 2006]
Purification in Agrobacterium tumefaciens: nickel-affinity chromatography [Bernard 2006]
Names used in Agrobacterium tumefaciens: NDH-2 [Bernard 2006]; type II NADH dehydrogenase [Bernard 2006]

Protein in Sus scrofa: studied in [Kalashnikov 2011]
Natural substrates and products in Sus scrofa: NADH + ubiquinone + 6 H+[side 1] -> NAD+ + ubiquinol + 7 H+[side 2] [Kalashnikov 2011]
Substrates and products in Sus scrofa: hexaammineruthenium (III) chloride, i.e. HAR, can act as artificial electron acceptor. The rate of NADH oxidation by the artificial electron acceptor HAR is about 10fold higher than NADH oxidase activity and is insensitive to rotenone and piericidin [Kalashnikov 2011]
Cofactors in Sus scrofa: NADH (the NADH binding site is located in the matrix of mitochondria and their inner membrane is impermeable for NADH) [Kalashnikov 2011]
Metals and ions in Sus scrofa: Fe2+ (iron-sulfur center) [Kalashnikov 2011]
Activators (+) in Sus scrofa: alamethicin (slight stimulation) [Kalashnikov 2011]
Inhibitors (-) in Sus scrofa: DTNB [Kalashnikov 2011]; piericidin (specific inhibitor of ubiquinone reduction) [Kalashnikov 2011]; rotenone (specific inhibitor of ubiquinone reduction) [Kalashnikov 2011]
Localisation in Sus scrofa: mitochondrial inner membrane (activities of submitochondrial fragments from heart and brain, overview) [Kalashnikov 2011]
Source tissue in Sus scrofa: brain [Kalashnikov 2011]; heart [Kalashnikov 2011]
pH optimum in Sus scrofa: 8 (assay at) [Kalashnikov 2011]
Temperature optimum in Sus scrofa: 25-30 °C (assay at) [Kalashnikov 2011]
Names used in Sus scrofa: complex I [Kalashnikov 2011]; NADH:HAR (III) reductase [Kalashnikov 2011]; NADH:ubiquinone oxidoreductase [Kalashnikov 2011]

Protein in Solanum tuberosum: NDH-1 and NDH-2 [Satoh 1996]; studied in [Herz 1994]
Substrates and products in Solanum tuberosum: NADH + ubiquinone -> NAD+ + ubiquinol [Satoh 1996, Herz 1994]; NADH + ubiquinone-2 -> NAD+ + reduced ubiquinol-2 [Herz 1994]
Cofactors in Solanum tuberosum: NADH [Satoh 1996, Herz 1994]; FMN (contains 0.5 mol of FMN per mol of isolated enzyme) [Herz 1994]
Inhibitors (-) in Solanum tuberosum: 4-(4-tert-butyl-phenoxy)-N-(3,4-dimethoxy-benzyl)-benzamide [Satoh 1996]; capsaicin (and synthetic capsaicin analogue. Several synthetic capsaicins discriminate between NDH-1 and NDH-2 much better than natural capsaicin) [Satoh 1996]; rotenone (strong) [Herz 1994]
Specific activity in Solanum tuberosum: 11.5 µmol/min/mg (activity with ubiquinone-2) [Herz 1994]
Localisation in Solanum tuberosum: mitochondrion [Satoh 1996]; microsome [Herz 1994]
Source tissue in Solanum tuberosum: tuber [Satoh 1996]
Subunits in Solanum tuberosum: composed of at least 32 individual subunits [Herz 1994]
Molecular weight in Solanum tuberosum: 900000 Da [Herz 1994]
Names used in Solanum tuberosum: NDH-2 (non-proton-pumping NADH-ubiquinone oxidoreductase) [Satoh 1996]

Protein in Cyberlindnera jadinii: studied in [Mackler 1981]
Substrates and products in Cyberlindnera jadinii: 2 ferricyanide + NADH -> 2 ferrocyanide + NAD+ + H+ [Mackler 1981]; 2 ferricytochrome c + NADH -> 2 ferrocytochrome c + NAD+ + H+ [Mackler 1981]; NADH + oxidized 2,6-dichlorophenolindophenol -> NAD+ + reduced 2,6-dichlorophenolindophenol [Mackler 1981]; NADH + oxidized 2,6-dichlorophenolindophenol + H+ -> NAD+ + reduced 2,6-dichlorophenolindophenol [Mackler 1981]; NADH + ubiquinone -> NAD+ + ubiquinol [Mackler 1981]; NADH + ubiquinone-1 -> NAD+ + ubiquinol-1 [Mackler 1981]
Cofactors in Cyberlindnera jadinii: FAD [Mackler 1981]; NADH [Mackler 1981]
Metals and ions in Cyberlindnera jadinii: Iron (contains approximately 0.06 mol of iron per mol of enzyme) [Mackler 1981]
Inhibitors (-) in Cyberlindnera jadinii: p-chloromercuriphenyl sulfonic acid (0.1 mM, 50% inhibition) [Mackler 1981]
KM in Cyberlindnera jadinii: 0.016 mM for oxidized 2,6-dichlorophenolindophenol [Mackler 1981]
Subunits in Cyberlindnera jadinii: x * 37000, SDS-PAGE [Mackler 1981]
Molecular weight in Cyberlindnera jadinii: 37000 Da (x * 37000, SDS-PAGE) [Mackler 1981]; 87000 Da (disc gel electrophoresis) [Mackler 1981]
pH optimum in Cyberlindnera jadinii: 7.5 [Mackler 1981]

Protein in Arabidopsis thaliana: studied in [Gabaldon 2005]; NQR (Q9LK88) [Klodmann 2011]; ND1 (P92558) [Lee 2017]
Substrates and products in Arabidopsis thaliana: NADH + ubiquinone -> NAD+ + ubiquinol [Gabaldon 2005]
Cofactors in Arabidopsis thaliana: NADH [Gabaldon 2005, Klodmann 2011]
Function in Arabidopsis thaliana: physiological function (The enzyme's major function is the transfer of two electrons from NADH (matrix side) to ubiquinone (inner mitochondrial membrane), biochemical function and physiological role of diverse plant specific complex I subunits, overview) [Klodmann 2011]; physiological function (improper splicing of Nad1 transcripts leads to the absence of mitochondrial complex I and alteration of the nuclear transcriptome) [Lee 2017]
Expression in Arabidopsis thaliana: mitochondrial pentatricopeptide repeat protein PPR19 specifically binds to the specific sequence in the 3'-terminus of the NADH dehydrogenase Nad1 transcript and stabilizes transcripts containing the second and third exons of Nad1. Loss of these transcripts in PPR19 mutants leads to multiple secondary effects on accumulation and splicing of other Nad1 transcripts [Lee 2017]
Localisation in Arabidopsis thaliana: mitochondrion [Klodmann 2011]
Subunits in Arabidopsis thaliana: consists of 30 subunits [Gabaldon 2005]; overall 47 distinct types of proteins were found to form part of Arabidopsis complex I. An additional subunit, ND4L, is present but could not be detected by the procedures employed due to its extreme biochemical properties. Seven of the 48 subunits occur in pairs of isoforms, six of which are experimentally proven. Fifteen subunits of complex I from Arabidopsis are specific for plants [Klodmann 2011]
Names used in Arabidopsis thaliana: complex I [Gabaldon 2005]; NADH:ubiquinone oxidoreductase [Gabaldon 2005, Klodmann 2011]; mitochondrial complex I [Klodmann 2011]; mitochondrial NADH dehydrogenase complex [Klodmann 2011]; Nad1 [Lee 2017]

Protein in Gallus gallus: Tibet chicken [Bao 2007]; studied in [Giusti 2008]
Substrates and products in Gallus gallus: NADH + ubiquinone + H+ -> NAD+ + ubiquinol [Bao 2007]; NADH + benzoquinone + H+ -> NAD+ + benzoquinol [Giusti 2008]
Activators (+) in Gallus gallus: in m.1627C animals, the enzyme activity value under normal oxygen is significantly lower than that under simulated hypoxia [Bao 2007]
Inhibitors (-) in Gallus gallus: in m.1627A animals, the enzyme activity value under normal oxygen is significantly higher than that under simulated hypoxia [Bao 2007]; rotenone [Giusti 2008]; YLVCGERGFFYTPKA (hypoxia causes prolonged inhibition of maximal complex I activity and ultrastructural phenotypes associated with swelling, namely, fading of cristae, intracristal dilations and membrane disruption. Administration of the selective neuronal nitric oxide synthase inhibitor 7-nitroindazole 20 min before hypoxia prevents complex I inhibition in a dose-dependent manner and most ultrastructural damage) [Giusti 2008]
Localisation in Gallus gallus: mitochondrion [Bao 2007, Giusti 2008]
Source tissue in Gallus gallus: brain [Bao 2007]; embryo [Bao 2007, Giusti 2008]; optic lobe [Giusti 2008]
Application in Gallus gallus: missense mutation in the MT-ND5 subunit of NADH dehydrogenase in Tibet chicken breed. Significant differences between animals carrying mitochondria with the EF493865.1:m.1627A versus EF493865.1:m.1627C alleles for respiratory control ratio and enzyme activity. MT-ND5 gene variation is significantly associated with brain mitochondrial respiratory function in Tibet chicken embryos under hypoxia, which identifies MT-ND5 as a candidate gene for adaptation to hypoxia (or high hatchability under hypoxia) in Tibet chickens [Bao 2007]
Names used in Gallus gallus: complex I [Bao 2007, Giusti 2008]; NADH dehydrogenase [Bao 2007]; NADH: ubiquinone oxidoreductase [Giusti 2008]

Protein in Arum maculatum: studied in [Cook 1985]
Substrates and products in Arum maculatum: 2 ferricyanide + NADH -> 2 ferrocyanide + NAD+ + H+ (232.7% of the activity with ubiquinone-1) [Cook 1985]; 2 ferricytochrome c + NADH -> 2 ferrocytochrome c + NAD+ + H+ (8.3% of the activity with ubiquinone-1) [Cook 1985]; NADH + duroquinone -> NAD+ + duroquinol (64.5% of the activity with ubiquinone-1) [Cook 1985]; NADH + oxidized 2,6-dichlorophenolindophenol + H+ -> NAD+ + reduced 2,6-dichlorophenolindophenol (41.7% of the activity with ubiquinone-1) [Cook 1985]; NADH + ubiquinone -> NAD+ + ubiquinol [Cook 1985]; NADH + ubiquinone-1 -> NAD+ + ubiquinol-1 [Cook 1985]
Cofactors in Arum maculatum: NADH [Cook 1985]
Inhibitors (-) in Arum maculatum: flavone (0.165 mM, 50% reduction of activity with duroquinone) [Cook 1985]
Localisation in Arum maculatum: mitochondrial membrane [Cook 1985]; mitochondrion (membrane) [Cook 1985]
Source tissue in Arum maculatum: spadix [Cook 1985]
pH optimum in Arum maculatum: 7.1 (reaction with ubiquinone-1) [Cook 1985]
pH range in Arum maculatum: 6.7-7.9 (about 90% of maximal activity at pH 6.7 and at pH 7.9, reaction with ubiquinone-1) [Cook 1985]

Protein in Chlamydomonas reinhardtii: studied in [Cardol 2002, Gabaldon 2005]; A8JI60 [Saroussi 2016]
Substrates and products in Chlamydomonas reinhardtii: NADH + ubiquinone -> NAD+ + ubiquinol [Cardol 2002, Gabaldon 2005]
Cofactors in Chlamydomonas reinhardtii: NADH [Cardol 2002, Gabaldon 2005]
Function in Chlamydomonas reinhardtii: physiological function (rerouting electrons through the NDA2 catalytic hub in response to photoautotrophic N deprivation sustains cell viability while promoting the dissipation of excess excitation energy through quenching and chlororespiratory processes. The type II NADPH dehydrogenase is key to acclimation of cells to N deprivation. NDA2 drives cyclic electron flow, chlororespiration, and the generation of an H+ gradient across the thylakoid membranes. N deprivation elicits a doubling of the rate of NDA2-dependent cyclic electron flow, with little contribution from PGR5/PGRL1-dependent cyclic electron flow. Stimulation of NDA2-dependent chlororespiration affords additional relief from the elevated reduction state associated with N deprivation through plastid terminal oxidase-dependent water synthesis) [Saroussi 2016]
Subunits in Chlamydomonas reinhardtii: the enzyme complex comprises more than 35 subunits, the majority of which are encoded by the nucleus. Only five components ND1, ND2, ND4, ND5, and ND6 are coded for by the mitochondrial genome. Dum 5 mutant has a 1T deletion in the 3'UTR of nd5 whereas dum 17 is a 1T deletion in the coding sequence of nd6. Absence of intact ND1 or ND6 subunits prevents the assembly of the 850000 Da whole complex. Loss of ND4 or ND4/ND5 leads to the formation of a subcomplex of 650000 Da [Cardol 2002]; consists of 30 subunits [Gabaldon 2005]
Names used in Chlamydomonas reinhardtii: complex I [Gabaldon 2005]; NADH:ubiquinone oxidoreductase [Gabaldon 2005]; NDA2 [Saroussi 2016]; type-II calcium-dependent NADH dehydrogenase [Saroussi 2016]

Protein in Sulfuracidifex metallicus: studied in [Bandeiras 2003]
Substrates and products in Sulfuracidifex metallicus: NADH + caldariellaquinone -> NAD+ + caldariellaquinol [Bandeiras 2003]; NADH + ubiquinone-1 -> NAD+ + ubiquinol-1 [Bandeiras 2003]; NADH + ubiquinone-2 -> NAD+ + ubiquinol-2 [Bandeiras 2003]
Cofactors in Sulfuracidifex metallicus: FMN (covalently attached. The average reduction potential of the FMN is + 160 mV, at 25°C and pH 6.5) [Bandeiras 2003]; no activity with NADPH [Bandeiras 2003]; NADH (no activity with NADPH) [Bandeiras 2003]
Metals and ions in Sulfuracidifex metallicus: no FeS clusters are present in the protein [Bandeiras 2003]
Specific activity in Sulfuracidifex metallicus: 195 µmol/min/mg (NADH + ubiquinone-2, 60°C) [Bandeiras 2003]
Names used in Sulfuracidifex metallicus: NDH-2 [Bandeiras 2003]; type-II NADH dehydrogenase [Bandeiras 2003]

Protein in Rhodobacter capsulatus: studied in [Grivennikova 2003b]
Substrates and products in Rhodobacter capsulatus: NADH + H+ + coenzyme Q1 -> NAD+ + reduced coenzyme Q1 [Grivennikova 2003b]
Cofactors in Rhodobacter capsulatus: NADH [Grivennikova 2003b]
Inhibitors (-) in Rhodobacter capsulatus: rotenone [Grivennikova 2003b]; Triton X-100 [Grivennikova 2003b]
Ki in Rhodobacter capsulatus: 0.00015 mM for rotenone (pH 8.0, 25°C, NADH oxidase reaction) [Grivennikova 2003b]; 0.025 mM for Triton X-100 (pH 8.0, 25°C, NADH oxidase reaction) [Grivennikova 2003b]
KM in Rhodobacter capsulatus: 0.006 mM for NADH (uncoupled oxidase reaction, pH 8.0, 25°C) [Grivennikova 2003b]; 0.015 mM for coenzyme Q1 (pH 8.0, 25°C) [Grivennikova 2003b]
Names used in Rhodobacter capsulatus: complex I [Grivennikova 2003b]; NADH:ubiquinone oxidoreductase [Grivennikova 2003b]

Protein in Mycolicibacterium smegmatis: studied in [Mogi 2009]
Substrates and products in Mycolicibacterium smegmatis: NADH + H+ + ubiquinone-1 -> NAD+ + ubiquinol-1 [Mogi 2009]
Inhibitors (-) in Mycolicibacterium smegmatis: nanaomycin A [Mogi 2009]; Polymyxin B (in the presence of polymyxin B, enzyme kinetics changes from the MichaelisMenten type to substrate inhibition kinetics with the substrate inhibition) [Mogi 2009]
IC50 in Mycolicibacterium smegmatis: IC50 for polymyxin B is 0.0014 mg/ml, IC50 for nanaomycin A is 0.031 mg/ml [Mogi 2009]
KM in Mycolicibacterium smegmatis: 0.015 mM for ubiquinone-1 (pH 7.4, 25°C) [Mogi 2009]
Localisation in Mycolicibacterium smegmatis: membrane [Mogi 2009]
pH optimum in Mycolicibacterium smegmatis: 7.4 (assay at) [Mogi 2009]
Temperature optimum in Mycolicibacterium smegmatis: 25 °C (assay at) [Mogi 2009]
Names used in Mycolicibacterium smegmatis: NDH2 [Mogi 2009]

Protein in Nicotiana tabacum: cultivar Samsun [van der Merwe 2006]
Substrates and products in Nicotiana tabacum: NADH + ubiquinone -> NAD+ + ubiquinol [van der Merwe 2006]
Cofactors in Nicotiana tabacum: NADH [van der Merwe 2006]
Inhibitors (-) in Nicotiana tabacum: benzo (1,2,3) thiadiazole-7-carbothioic acid S-methyl ester (0.075 mM, strong inhibition) [van der Merwe 2006]; rotenone (100 nM, complete inhibition) [van der Merwe 2006]; salicylic acid (0.5 mM, 45% inhibition) [van der Merwe 2006]
Localisation in Nicotiana tabacum: mitochondrion [van der Merwe 2006]
Names used in Nicotiana tabacum: complex I [van der Merwe 2006]; NADH:ubiquinone oxidoreductase [van der Merwe 2006]

Protein in Vigna radiata var. radiata: studied in [Cottingham 1988]
Substrates and products in Vigna radiata var. radiata: NADH + ubiquinone -> NAD+ + ubiquinol [Cottingham 1988]
Cofactors in Vigna radiata var. radiata: NADH [Cottingham 1988]
Inhibitors (-) in Vigna radiata var. radiata: rotenone [Cottingham 1988]
Localisation in Vigna radiata var. radiata: mitochondrial membrane [Cottingham 1988]; mitochondrion (membrane) [Cottingham 1988]
Subunits in Vigna radiata var. radiata: at least five major polypeptides with MW of 76000 Da, 46000 Da, 39000 Da, 33000 Da and 27000 Da [Cottingham 1988]

Protein in Cucurbita pepo: var. melopepo, zucchini [Pupillo 1982]
Substrates and products in Cucurbita pepo: NADH + duroquinone -> NAD+ + duroquinol [Pupillo 1982]; NADH + ubiquinone-1 -> NAD+ + ubiquinol-1 [Pupillo 1982]
Cofactors in Cucurbita pepo: NADH [Pupillo 1982]
Localisation in Cucurbita pepo: extramitochondrial membrane [Pupillo 1982]
Source tissue in Cucurbita pepo: hypocotyl [Pupillo 1982]; whole plant (etiolated cell) [Pupillo 1982]

Protein in Polytomella sp. Pringsheim 198.80: studied in [Atteia 2003]
Substrates and products in Polytomella sp. Pringsheim 198.80: NADH + nitroblue tetrazolium -> NAD+ + reduced nitroblue tetrazolium [Atteia 2003]
Localisation in Polytomella sp. Pringsheim 198.80: mitochondrion (the level of respiratory complexes I is lower in mitochondria from cells grown at pH 6.0 than in mitochondria from cells grown at pH 3.7) [Atteia 2003]
Source tissue in Polytomella sp. Pringsheim 198.80: culture condition:ethanol-grown cell (the level of respiratory complexes I is lower in mitochondria from cells grown at pH 6.0 than in mitochondria from cells grown at pH 3.7) [Atteia 2003]
Molecular weight in Polytomella sp. Pringsheim 198.80: 980000 Da [Atteia 2003]
Names used in Polytomella sp. Pringsheim 198.80: NADH:Q oxidoreductase [Atteia 2003]; respiratory complex I [Atteia 2003]

Protein in Acinetobacter baumannii: studied in [Deris 2014]
Inhibitors (-) in Acinetobacter baumannii: colistin [Deris 2014]; Polymyxin B [Deris 2014]
IC50 in Acinetobacter baumannii: 0.167 mM for Polymyxin B (pH not specified in the publication, temperature not specified in the publication) [Deris 2014]; 0.356 mM for colistin (pH not specified in the publication, temperature not specified in the publication) [Deris 2014]
Localisation in Acinetobacter baumannii: membrane [Deris 2014]
Names used in Acinetobacter baumannii: NDH-2 [Deris 2014]

Protein in Klebsiella pneumoniae: studied in [Deris 2014]
Inhibitors (-) in Klebsiella pneumoniae: colistin [Deris 2014]; Polymyxin B [Deris 2014]
IC50 in Klebsiella pneumoniae: 0.168 mM for Polymyxin B (pH not specified in the publication, temperature not specified in the publication) [Deris 2014]; 0.376 mM for colistin (pH not specified in the publication, temperature not specified in the publication) [Deris 2014]
Localisation in Klebsiella pneumoniae: membrane [Deris 2014]
Names used in Klebsiella pneumoniae: NDH-2 [Deris 2014]

Protein in Thermus thermophilus HB27 / ATCC BAA-163 / DSM 7039: NrcN (Q70DV6), TT_C1484 (Q72HK3) [Venkatakrishnan 2013]
Substrates and products in Thermus thermophilus HB27 / ATCC BAA-163 / DSM 7039: NADH + H+ + decylubiquinone -> NAD+ + decylubiquinol [Venkatakrishnan 2013]; NADH + H+ + duroquinone -> NAD+ + duroquinol [Venkatakrishnan 2013]; NADH + H+ + menadione -> NAD+ + menadiol [Venkatakrishnan 2013]; NADH + H+ + ubiquinone-1 -> NAD+ + ubiquinol-1 [Venkatakrishnan 2013]; NADH + H+ + vitamin K2 -> NAD+ + reduced vitamin K2 [Venkatakrishnan 2013]

Protein in Phytomonas serpens: studied in [Gonzalez-Halphen 2004]
Inhibitors (-) in Phytomonas serpens: atovaquone (20 nM, complete inhibition of partially purified enzyme. Inhibition of complex I represents a likely mechanism of the known antileishmanial activity of the drug) [Gonzalez-Halphen 2004]; rotenone (0.001-0.01 mM, 50-75% inhibitio in mitochondrial lysate. Inhibition of complex I represents a likely mechanism of the known antileishmanial activity of the drug) [Gonzalez-Halphen 2004]
Localisation in Phytomonas serpens: mitochondrion [Gonzalez-Halphen 2004]
Purification in Phytomonas serpens: partial [Gonzalez-Halphen 2004]

Protein in Escherichia coli MWC215: studied in [Sinegina 2005]
Substrates and products in Escherichia coli MWC215: NADH + decylubiquinone -> NAD+ + decylubiquinol [Sinegina 2005]; NADH + hexaammineruthenium-III-chloride -> NAD+ + ? [Sinegina 2005]; NADH + ubiquinone -> NAD+ + ubiquinol [Sinegina 2005]; NADH + ubiquinone-8 -> NAD+ + ubiquinol-8 [Sinegina 2005]

Protein in Anopheles gambiae / Candida albicans / Cryptosporidium hominis / Drosophila melanogaster / Encephalitozoon cuniculi / Guillardia theta / Schizosaccharomyces pombe / Takifugu rubripes: studied in [Gabaldon 2005]
Substrates and products in Anopheles gambiae / Candida albicans / Cryptosporidium hominis / Drosophila melanogaster / Encephalitozoon cuniculi / Guillardia theta / Schizosaccharomyces pombe / Takifugu rubripes: NADH + ubiquinone -> NAD+ + ubiquinol [Gabaldon 2005]
Cofactors in Anopheles gambiae / Candida albicans / Cryptosporidium hominis / Drosophila melanogaster / Encephalitozoon cuniculi / Guillardia theta / Schizosaccharomyces pombe / Takifugu rubripes: NADH [Gabaldon 2005]
Names used in Anopheles gambiae / Candida albicans / Cryptosporidium hominis / Drosophila melanogaster / Encephalitozoon cuniculi / Guillardia theta / Schizosaccharomyces pombe / Takifugu rubripes: complex I [Gabaldon 2005]; NADH:ubiquinone oxidoreductase [Gabaldon 2005]

Protein in Chlamydomonas sp.: studied in [Larosa 2012]
Function in Chlamydomonas sp.: malfunction (when present in the homoplasmic state in the alga, the mutation does not prevent assembly of the whole complex I, the NADH dehydrogenase activity of the peripheral arm of the complex is mildly affected. The NADH:duroquinone oxidoreductase activity is strongly reduced, suggesting that the substitution could affect binding of ubiquinone to the membrane domain. The membrane potential is not affected in mutant mitochondria. The in vitro defects correlate with a decrease in dark respiration and growth rate in vivo, phenotype, overview) [Larosa 2012]
Variants in Chlamydomonas sp.: L158P (site-directed mutagenesis, introducetion of a Leu157Pro substitution into the Chlamydomonas ND4 subunit of complex I in two recipient strains by biolistic transformation) [Larosa 2012]
Names used in Chlamydomonas sp.: complex I [Larosa 2012]; NADH:ubiquinone oxidoreductase [Larosa 2012]

Protein in Escherichia coli GV102: studied in [Kervinen 2006]
Substrates and products in Escherichia coli GV102: NADH + decylubiquinone -> NAD+ + decylubiquinol [Kervinen 2006]; NADH + hexammineruthenium-(III)-chloride -> NAD+ + ? [Kervinen 2006]; NADH + ubiquinone -> NAD+ + ubiquinol [Kervinen 2006]

Protein in Escherichia coli ANN023: studied in [Flemming 2006]
Substrates and products in Escherichia coli ANN023: 2 ferricyanide + deamino-NADH -> 2 ferrocyanide + deamino-NAD+ + H+ [Flemming 2006]; 2 ferricyanide + NADH -> 2 ferrocyanide + NAD+ + H+ [Flemming 2006]; NADH + ubiquinone -> NAD+ + ubiquinol [Flemming 2006]

Protein in Vitis vinifera x Vitis riparia / Vitis vinifera x Vitis vinifera: studied in [Battilana 2009]
Function in Vitis vinifera x Vitis riparia / Vitis vinifera x Vitis vinifera: physiological function (involved in aromatic amino acid metabolism) [Battilana 2009]
Names used in Vitis vinifera x Vitis riparia / Vitis vinifera x Vitis vinifera: NADH-ubiquinone oxidoreductase [Battilana 2009]; PAI [Battilana 2009]

Protein in Tetranychus urticae: 107364096 (T1KH75), A0A1D8X822 (T1KH75 i.e. 49 kDa subunit, A0A1D8X822 i.e. PSST subunit) [Bajda 2017]
Variants in Tetranychus urticae: H92R (mutation in PSSt subunit, isolated in strains resistant to mitochondrial electron transport inhibitors such as pyridaben, tebufenpyrad and fenpyroximate. Mutation is involved in resistance) [Bajda 2017]
Names used in Tetranychus urticae: 107364096 (49 kDa subunit, gene name) [Bajda 2017]; PSST [Bajda 2017]

Protein in Escherichia coli GR19N: GR19N [Meinhardt 1989]
Substrates and products in Escherichia coli GR19N: NADH + ubiquinone -> NAD+ + ubiquinol [Meinhardt 1989]

Protein in Caenorhabditis elegans N2: studied in [DeCorby 2007]
Natural substrates and products in Caenorhabditis elegans N2: NADH + H+ + ubiquinone -> NAD+ + ubiquinol [DeCorby 2007]

References:
[Meinhardt 1989] Meinhardt, S.W.; Matsushita, K.; Kaback, H.R.; Ohnishi, T. EPR characterization of the iron-sulfur-containing NADH-ubiquinone oxidoreductase of the Escherichia coli aerobic respiratory chain (1989), Biochemistry, 28, 2153-2160.
[Cottingham 1988] Cottingham, I.R.; Moore, A.L. Analysis of NADH dehydrogenases from plant [mung bean (Phaseolus aureus)] mitochondrial membranes on non-denaturing polyacrylamide gels and purification of complex I by band excision (1988), Biochem. J., 254, 303-305.
[Cook 1985] Cook, N.D.; Cammack, R. Properties of a soluble rotenone-insensitive NADH dehydrogenase released from Arum maculatum (1985), Biochim. Biophys. Acta, 827, 30-35.
[Satoh 1996] Satoh, T.; Miyoshi, H.; Sakamoto, K.; Iwamura, H. Comparison of the inhibitory action of synthetic capsaicin analogs with various NADH-ubiquinone oxidoreductases (1996), Biochim. Biophys. Acta, 1273, 21-30.
[Herz 1994] Herz, U.; Schroeder, W.; Liddell, A.; Leaver, C.J.; Brennicke, A.; Grohmann, L. Purification of the NADH:ubiquinone oxidoreductase (complex I) of the respiratory chain from the inner mitochondrial membrane of Solanum tuberosum (1994), J. Biol. Chem., 269, 2263-2269.
[Cardol 2002] Cardol, P.; Matagne, R.F.; Remacle, C. Impact of mutations affecting ND mitochondria-encoded subunits on the activity and assembly of complex I in Chlamydomonas. Implication for the structural organization of the enzyme (2002), J. Mol. Biol., 319, 1211-1221.
[Mackler 1981] Mackler, B.; Bevan, C.; Person, R.; Davis, K.A. Purification and properties of the respiratory chain-linked internal NADH dehydrogenase of candida utilis (1981), Biochem. Int., 3, 9-17.
[Pupillo 1982] Pupillo, P.; de Luca, L. Pyridine nucleotide-linked dehydrogenases (quinone dependent) in plasma membrane and endoplasmatic reticulum of plant cells (1982), Dev. Plant Biol., 7, 321-328.
[Bandeiras 2003] Bandeiras, T.M.; Salgueiro, C.A.; Huber, H.; Gomes, C.M.; Teixeira, M. The respiratory chain of the thermophilic archaeon Sulfolobus metallicus: studies on the type-II NADH dehydrogenase (2003), Biochim. Biophys. Acta, 1557, 13-19.
[Grivennikova 2003b] Grivennikova, V.G.; Roth, R.; Zakharova, N.V.; Hagerhall, C.; Vinogradov, A.D. The mitochondrial and prokaryotic proton-translocating NADH:ubiquinone oxidoreductases: similarities and dissimilarities of the quinone-junction sites (2003), Biochim. Biophys. Acta, 1607, 79-90.
[Gonzalez-Halphen 2004] Gonzalez-Halphen, D.; Maslov, D.A. NADH-ubiquinone oxidoreductase activity in the kinetoplasts of the plant trypanosomatid Phytomonas serpens (2004), Parasitol. Res., 92, 341-346.
[Sinegina 2005] Sinegina, L.; Wikstroem, M.; Verkhovsky, M.I.; Verkhovskaya, M.L. Activation of isolated NADH:ubiquinone reductase I (complex I) from Escherichia coli by detergent and phospholipids. Recovery of ubiquinone reductase activity and changes in EPR signals of iron-sulfur clusters (2005), Biochemistry, 44, 8500-8506.
[Bernard 2006] Bernard, L.; Desplats, C.; Mus, F.; Cuine, S.; Cournac, L.; Peltier, G. Agrobacterium tumefaciens type II NADH dehydrogenase. Characterization and interactions with bacterial and thylakoid membranes (2006), FEBS J., 273, 3625-3637.
[Kervinen 2006] Kervinen, M.; Hinttala, R.; Helander, H.M.; Kurki, S.; Uusimaa, J.; Finel, M.; Majamaa, K.; Hassinen, I.E. The MELAS mutations 3946 and 3949 perturb the critical structure in a conserved loop of the ND1 subunit of mitochondrial complex I (2006), Hum. Mol. Genet., 15, 2543-2552.
[Flemming 2006] Flemming, D.; Hellwig, P.; Lepper, S.; Kloer, D.P.; Friedrich, T. Catalytic importance of acidic amino acids on subunit NuoB of the Escherichia coli NADH:ubiquinone oxidoreductase (complex I) (2006), J. Biol. Chem., 281, 24781-24789.
[Gabaldon 2005] Gabaldon, T.; Rainey, D.; Huynen, M.A. Tracing the evolution of a large protein complex in the eukaryotes, NADH:ubiquinone oxidoreductase (Complex I) (2005), J. Mol. Biol., 348, 857-870.
[van der Merwe 2006] van der Merwe, J.A.; Dubery, I.A. Benzothiadiazole inhibits mitochondrial NADH:ubiquinone oxidoreductase in tobacco (2006), J. Plant Physiol., 163, 877-882.
[Bao 2007] Bao, H.G.; Zhao, C.J.; Li, J.Y.; Wu, C.h. Association of MT-ND5 gene variation with mitochondrial respiratory control ratio and NADH dehydrogenase activity in Tibet chicken embryos (2007), Anim. Genet., 38, 514-516.
[Giusti 2008] Giusti, S.; Converso, D.P.; Poderoso, J.J.; Fiszer de Plazas, S. Hypoxia induces complex I inhibition and ultrastructural damage by increasing mitochondrial nitric oxide in developing CNS (2008), Eur. J. Neurosci., 27, 123-131.
[Mogi 2009] Mogi, T.; Murase, Y.; Mori, M.; Shiomi, K.; Omura, S.; Paranagama, M.P.; Kita, K. Polymyxin B identified as an inhibitor of alternative NADH dehydrogenase and malate: quinone oxidoreductase from the Gram-positive bacterium Mycobacterium smegmatis (2009), J. Biochem., 146, 491-499.
[Battilana 2009] Battilana, J.; Costantini, L.; Emanuelli, F.; Sevini, F.; Segala, C.; Moser, S.; Velasco, R.; Versini, G.; Stella Grando, M. The 1-deoxy-D: -xylulose 5-phosphate synthase gene co-localizes with a major QTL affecting monoterpene content in grapevine (2009), Theor. Appl. Genet., 118, 653-669.
[DeCorby 2007] DeCorby, A.; Gaskova, D.; Sayles, L.; Lemire, B. Expression of Ndi1p, an alternative NADH:ubiquinone oxidoreductase, increases mitochondrial membrane potential in a C. elegans model of mitochondrial disease (2007), Biochim. Biophys. Acta, 1767, 1157-1163.
[Kalashnikov 2011] Kalashnikov, D.S.; Grivennikova, V.G.; Vinogradov, A.D. Submitochondrial fragments of brain mitochondria: general characteristics and catalytic properties of NADH:ubiquinone oxidoreductase (complex I) (2011), Biochemistry (Moscow), 76, 209-216.
[Klodmann 2011] Klodmann, J.; Braun, H.P. Proteomic approach to characterize mitochondrial complex I from plants (2011), Phytochemistry, 72, 1071-1080.
[Larosa 2012] Larosa, V.; Coosemans, N.; Motte, P.; Bonnefoy, N.; Remacle, C. Reconstruction of a human mitochondrial complex I mutation in the unicellular green alga Chlamydomonas (2012), Plant J., 70, 759-768.
[Atteia 2003] Atteia, A.; van Lis, R.; Mendoza-Hernández, G.; Henze, K.; Martin, W.; Riveros-Rosas, H.; González-Halphen, D. Bifunctional aldehyde/alcohol dehydrogenase (ADHE) in chlorophyte algal mitochondria (2003), Plant Mol. Biol., 53, 175-188.
[Venkatakrishnan 2013] Venkatakrishnan, P.; Lencina, A.M.; Schurig-Briccio, L.A.; Gennis, R.B. Alternate pathways for NADH oxidation in Thermus thermophilus using type 2 NADH dehydrogenases (2013), Biol. Chem., 394, 667-676 .
[Bajda 2017] Bajda, S.; Dermauw, W.; Panteleri, R.; Sugimoto, N.; Douris, V.; Tirry, L.; Osakabe, M.; Vontas, J.; Van Leeuwen, T. A mutation in the PSST homologue of complex I (NADH ubiquinone oxidoreductase) from Tetranychus urticae is associated with resistance to METI acaricides (2017), Insect Biochem. Mol. Biol., 80, 79-90 .
[Deris 2014] Deris, Z.Z.; Akter, J.; Sivanesan, S.; Roberts, K.D.; Thompson, P.E.; Nation, R.L.; Li, J.; Velkov, T. A secondary mode of action of polymyxins against Gram-negative bacteria involves the inhibition of NADH-quinone oxidoreductase activity (2014), J. Antibiot., 67, 147-151 .
[Lee 2017] Lee, K.; Han, J.H.; Park, Y.I.; Colas des Francs-Small, C.; Small, I.; Kang, H. The mitochondrial pentatricopeptide repeat protein PPR19 is involved in the stabilization of NADH dehydrogenase 1 transcripts and is crucial for mitochondrial function and Arabidopsis thaliana development (2017), New Phytol., 215, 202-216 .
[Saroussi 2016] Saroussi, S.I.; Wittkopp, T.M.; Grossman, A.R. The type II NADPH dehydrogenase facilitates cyclic electron flow, energy-dependent quenching, and chlororespiratory metabolism during acclimation of Chlamydomonas reinhardtii to nitrogen deprivation (2016), Plant Physiol., 170, 1975-1988 .